Class: enzyme

Ligands:
- Approved drug: chlorthalidone (allosteric modulator, binding; pKd 6.2; human; PMID 39999832)
- Approved drug: hydrochlorothiazide (allosteric modulator, binding; pKd 5.1; human; PMID 39999832)
- Approved drug: hydrochlorothiazide (allosteric modulator, binding; pKd 6.1; human; PMID 39999832)
- Approved drug: indapamide (allosteric modulator, binding; pKd 6.2; human; PMID 39999832)
- Approved drug: hexachlorophene (inhibitor, inhibition; pIC50 5.0; human; PMID 32284327)
- N3SA (allosteric modulator, binding; pKd 7.5; human; PMID 39999832)
- ARN19874 (inhibitor, inhibition; pIC50 4.5; human; PMID 29143042)
- LEI-401 (inhibitor, inhibition, selective; pKi 7.6; human; PMID 32393901)
- bithionol (inhibitor, inhibition; pIC50 5.0; human; PMID 32284327)

Target: N-Acylphosphatidylethanolamine-phospholipase D
Family: N-Acylethanolamine turnover
Genes: human NAPEPLD; mouse Napepld; rat Napepld